Organism: Escherichia coli K-12 MG1655
Location: Cytoplasm
General function: Involved in unfolded protein binding
Specific function: Chaperone required for proper molybdenum cofactor insertion and final assembly of the membrane-bound respiratory nitrate reductase 2

## Reactions
Nitrite + Acceptor + Water <=> Nitrate + Reduced acceptor
2 Ferricytochrome c + Nitrite + Water <=> Nitrate + 2 Ferrocytochrome c + 2 Hydrogen ion
Nitrate + cytochrome c nitrite reductase <=> Nitrite + cytochrome c nitrite reductase + Water
Selenate + 2 Hydrogen ion + 2 Electron => Selenite + Water
Nitrate + 2 Hydrogen ion + a menaquinol => Nitrite + Water + a menaquinone
2 Hydrogen ion + Menaquinol 8 + Nitrate => Water + Menaquinone 8 + Nitrite + 2 Hydrogen ion

## Metabolites
Ferricytochrome c; Ferrocytochrome c; Hydrogen ion; Menaquinol 8; Nitrate; Nitrite; Selenate; Selenite; Ubiquinol-8; Ubiquinone-8; Water

## Gene Ontology
Function: binding; protein binding; unfolded protein binding
Process: cellular component assembly; cellular component organization; cellular component organization or biogenesis; cellular protein complex assembly; chaperone-mediated protein complex assembly; macromolecular complex assembly; protein complex assembly

## References
PMID 9097039, PMID 2233673, PMID 9278503, PMID 16738553

Protein: Probable nitrate reductase molybdenum cofactor assembly chaperone NarW (narW, b1466, UniProt P19317); also called Redox enzyme maturation protein NarW